an N-acyl-1-lysophosphatidylethanolamine (cpd43621) in ModelSEED biochemistry

formula C7H11NO8PR2, charge -1; SMILES *C(=O)NCCOP(=O)([O-])OC[C@@H](CO)OC(*)=O

MetaCyc N-Acyl-1-lyso-PE

Formed in:
- H2O + N-Acylphosphatidylethanolamines <=> Fatty-Acids + an N-acyl-1-lysophosphatidylethanolamine (rxn58785)
Consumed in:
- H2O + an N-acyl-1-lysophosphatidylethanolamine <=> Fatty-Acids + N-acyl-sn-glycero-3-phosphoethanolamine (rxn58411)